Candidate Homo sapiens genes, from OCR of the figure and alias matching: AHR, IDO1, TDO2, TPH1, TYRP1, TRH

Caption: Tryptophan metabolism through the serotonin and kynurenine pathway. Tryptophan (TRP) is an essential amino acid which must be supplied with the diet. Once absorbed from the gut, TRP is made available in circulation as free TRP and albumin-bound TRP fraction and/or is metabolized along the serotonin or the kynurenine pathway. TRP in circulation can cross the blood–brain barrier (BBB) to participate in serotonin (5-HT) synthesis in the CNS. TRP in the gut is metabolized to 5-HT in the enterochromaffin cells (ECs): TRP is first converted to 5-hydroxytryptophan (5-HTP) by the rate-limiting enzyme tryptophan hydroxylase (TPH), then the short-lived 5-HTP intermediate product is decarboxylated to 5-HT by aromatic amino acid decarboxylase (AAAD). However, the vast majority of available TRP is metabolized along the kynurenine pathway. Kynurenine (L-KYN) is produced from TRP by the action of the hepatic enzyme, tryptophan-2,3-dioxygenase (TDO) or the ubiquitous indoleamine-2,3-dioxygenase (IDO). TDO can be induced by glucocorticoids or by TRP itself, whereas IDO is stimulated by inflammation with IFN-ɣ as the most potent inducer. Once L-KYN is produced, it is further metabolized along one of two distinct arms of the pathway with the production of neuroprotective kynurenic acid (KYNA) or neurotoxic quinolinic acid (QUIN). KYNA can be neuroprotective against QUIN-induced excitotoxicity but it can also induce cognitive impairment when abnormally elevated. Activation of the kynurenin pathway has a dual impact by limiting the availability of TRP for 5-HT synthesis and increasing the downstream production of neurotoxic/neuroprotective metabolites. TRP, via the kynurenine pathway, is involved in the biosynthesis of nicotinamide adenine dinucleotide (NAD+) which is an essential coenzyme for cellular processes of energy metabolism, cell protection and biosynthesis. The GM can also directly utilize TRP, limiting its availability to the host. Certain bacterial strains may produce a tryptophanase enzyme that synthetizes indoles from TRP. These microbial metabolites have recently been identified as human aryl hydrocarbon receptor (AhR)-selective agonists. AhR signaling has a role in chemical/microbial defense and tissue development, while, recently, IDO–AhR axis has been recognized as a fundamental player in controlling the “Disease Tolerance Defense Pathway”. Bacteria can also synthesize tryptophan via enzymes such as TRP synthase (TRP synt) and specific bacterial strains can also produce serotonin from TRP in vitro. The balance between bacterial TRP utilization and metabolism, TRP synthesis and 5-HT production plays an important role in regulating gastrointestinal and circulating TRP availability for the host in addition to its dietary intake. Moreover, accumulating evidence supports the role of the GM in regulating TRP availability and 5-HT synthesis via modulation of the enzymes responsible for TRP degradation along the kynurenine pathway
Paper: Gut microbiota changes in the extreme decades of human life: a focus on centenarians. Aurelia Santoro, et al. Cell Mol Life Sci. 2018;75(1):129-148. PMC5752746, F1
Pathway figure: Tryptophan metabolism through the serotonin and kynurenine pathway
